L-histidine biosynthesis in Leptospira borgpetersenii serovar Hardjo-bovis (strain L550)

Class: Amino-acid biosynthesis

Sub-pathway: L-histidine from 5-phospho-alpha-D-ribose 1-diphosphate
Step 1 of 9: ATP phosphoribosyltransferase, gene hisG (LBL_2095), UniProt Q04ZI7, EC 2.4.2.17
  1-(5-phospho-beta-D-ribosyl)-ATP + diphosphate = 5-phospho-alpha-D-ribose 1-diphosphate + ATP [RHEA:18473]
  Location: Cytoplasm
  Function: Catalyzes the condensation of ATP and 5-phosphoribose 1-diphosphate to form N'-(5'-phosphoribosyl)-ATP (PR-ATP). Has a crucial role in the pathway because the rate of histidine biosynthesis seems to be controlled primarily by regulation of HisG enzymatic activity.
  Evidence for the pathway: by sequence model
Step 2 of 9: Phosphoribosyl-ATP pyrophosphatase, gene hisE (LBL_2606), UniProt Q04Y79, EC 3.6.1.31
  1-(5-phospho-beta-D-ribosyl)-ATP + H2O = 1-(5-phospho-beta-D-ribosyl)-5'-AMP + diphosphate + H(+) [RHEA:22828]
  Location: Cytoplasm
  Evidence for the pathway: by sequence model
Step 4 of 9: 1-(5-phosphoribosyl)-5-[(5-phosphoribosylamino)methylideneamino] imidazole-4-carboxamide isomerase, gene hisA (LBL_0032), UniProt Q056S8, EC 5.3.1.16
  1-(5-phospho-beta-D-ribosyl)-5-[(5-phospho-beta-D-ribosylamino)methylideneamino]imidazole-4-carboxamide = 5-[(5-phospho-1-deoxy-D-ribulos-1-ylimino)methylamino]-1-(5-phospho-beta-D-ribosyl)imidazole-4-carboxamide [RHEA:15469]
  Location: Cytoplasm
  Evidence for the pathway: by sequence model
Step 5 of 9: Imidazole glycerol phosphate synthase subunit HisF, gene hisF (LBL_1878), UniProt Q050D2, EC 4.3.2.10
  5-[(5-phospho-1-deoxy-D-ribulos-1-ylimino)methylamino]-1-(5-phospho-beta-D-ribosyl)imidazole-4-carboxamide + L-glutamine = D-erythro-1-(imidazol-4-yl)glycerol 3-phosphate + 5-amino-1-(5-phospho-beta-D-ribosyl)imidazole-4-carboxamide + L-glutamate + H(+) [RHEA:24793]
  Location: Cytoplasm
  Function: IGPS catalyzes the conversion of PRFAR and glutamine to IGP, AICAR and glutamate. The HisF subunit catalyzes the cyclization activity that produces IGP and AICAR from PRFAR using the ammonia provided by the HisH subunit.
  Evidence for the pathway: by sequence model
Step 6 of 9: Imidazoleglycerol-phosphate dehydratase, gene hisB (LBL_0034), UniProt Q056S6, EC 4.2.1.19
  D-erythro-1-(imidazol-4-yl)glycerol 3-phosphate = 3-(imidazol-4-yl)-2-oxopropyl phosphate + H2O [RHEA:11040]
  Location: Cytoplasm
  Evidence for the pathway: by sequence model
Step 7 of 9: Histidinol-phosphate aminotransferase, gene hisC (LBL_2212), UniProt Q04Z75, EC 2.6.1.9
  L-histidinol phosphate + 2-oxoglutarate = 3-(imidazol-4-yl)-2-oxopropyl phosphate + L-glutamate [RHEA:23744]
  Cofactors: pyridoxal 5'-phosphate
  Evidence for the pathway: by sequence model
